A biosynthetic gene cluster
Organism: uncultured bacterium (NCBI taxon 77133)
Biosynthetic class: NRPS, Type I (thioesterases QEO75077.1 (Type I))
Locus: MN161666.1, positions 20541-101692. Evidence linking the locus to the compound: Heterologous expression
Annotation: completeness complete, quality questionable.

Genes, in cluster order
- QEO75068.1: flavin reductase domain protein FMN-binding. predicted role: biosynthetic, additional
- QEO75069.1: sodium/hydrogen exchanger. predicted role: transport
- QEO75070.1: halogenase. predicted role: biosynthetic, additional; domains Trp_halogenase
- QEO75071.1: AMP-dependent synthetase and ligase. predicted role: biosynthetic, additional; domain order CAL_domain
- QEO75072.1: phosphopantetheine-binding domain-containing pro. predicted role: biosynthetic, additional; domain order ACP
- QEO75073.1: condensation domain-containing protein. predicted role: biosynthetic; domain order Condensation_Starter - AMP-binding - PCP - Condensation_LCL - AMP-binding - PCP - Condensation_LCL - AMP-binding
- QEO75074.1: condensation domain-containing protein. predicted role: biosynthetic; domain order Condensation_LCL - AMP-binding - PCP - Epimerization - TIGR01720
- QEO75075.1: condensation domain-containing protein. predicted role: biosynthetic; domain order NRPS-COM_Nterm - Cglyc - AMP-binding - PCP - Condensation_LCL - AMP-binding - PCP - Condensation_LCL - AMP-binding - PCP - Condensation_LCL - AMP-binding - PCP - Condensation_LCL - AMP-binding - PCP - Condensation_LCL
- QEO75076.1: AMP-dependent synthetase and ligase. predicted role: biosynthetic; domain order AMP-binding - PCP - Epimerization - TIGR01720
- QEO75077.1: condensation domain-containing protein. predicted role: biosynthetic; domain order Cglyc - AMP-binding - PCP - Condensation_LCL - AMP-binding - PCP - Thioesterase
- QEO75078.1: mbtH-like protein. predicted role: biosynthetic, additional
- QEO75079.1: hypothetical protein
- QEO75080.1: alpha/beta hydrolase fold protein. predicted role: biosynthetic, additional; domains PF00561, Abhydrolase_6
- QEO75081.1: glycosyltransferase, MGT family. predicted role: biosynthetic, additional; domains MGT
- QEO75082.1: hypothetical protein
- QEO75083.1: ABC-2 type transporter. predicted role: transport
- QEO75084.1: ABC transporter ATP-binding protein. predicted role: transport
- QEO75085.1: hypothetical protein
- QEO75086.1: hypothetical protein
- QEO75087.1: hypothetical protein
- QEO75088.1: hypothetical protein
- QEO75089.1: ArsR family transcriptional regulator
- QEO75090.1: hypothetical protein
- QEO75091.1: ABC transporter, permease component
- QEO75092.1: ABC transporter ATP-binding protein. predicted role: transport
- QEO75093.1: sensor histidine kinase. predicted role: regulatory
- QEO75094.1: hypothetical protein. predicted role: regulatory
- QEO75095.1: hypothetical protein. predicted role: biosynthetic, additional; domains p450
- QEO75096.1: hypothetical protein
- QEO75097.1: hypothetical protein. predicted role: biosynthetic, additional; domains PhyH
- QEO75098.1: hypothetical protein. predicted role: biosynthetic, additional; domain order PKS_ER
- QEO75099.1: hypothetical protein
- QEO75100.1: hypothetical protein
- QEO75101.1: hypothetical protein
- QEO75102.1: hypothetical protein
- QEO75103.1: hypothetical protein
- QEO75104.1: hypothetical protein
- QEO75105.1: transcriptional regulator, SARP family. predicted role: regulatory
- QEO75106.1: TetR family transcriptional regulator. predicted role: regulatory
- QEO75107.1: TetR family transcriptional regulator. predicted role: regulatory
- QEO75108.1: hypothetical protein. predicted role: biosynthetic; domains AfsA
- QEO75109.1: NAD-dependent epimerase/dehydratase. predicted role: biosynthetic, additional; domain order NAD_binding_4

Assembly line
Modules named Unk have no recorded position, so they may be out of order or listed twice.
Module Unk01 on QEO75073.1 (NRPS type1): adenylation selecting aspartic acid branched [Structure-based inference; Heterologous expression]
Module Unk02 on QEO75073.1 (NRPS type1): adenylation selecting beta-hydroxytyrosine [Structure-based inference; Heterologous expression]
Module Unk03 on QEO75073.1 (NRPS type1): adenylation selecting serine [Structure-based inference; Heterologous expression]
Module Unk04 on QEO75074.1 (NRPS type1): adenylation selecting glutamic acid [Structure-based inference; Heterologous expression]
Module Unk05 on QEO75075.1 (NRPS type1): adenylation selecting threonine [Structure-based inference; Heterologous expression]
Module Unk06 on QEO75075.1 (NRPS type1): adenylation selecting serine [Structure-based inference; Heterologous expression]
Module Unk07 on QEO75075.1 (NRPS type1): adenylation
Module Unk08 on QEO75075.1 (NRPS type1): adenylation selecting 3-methylasparagine [Structure-based inference; Heterologous expression]
Module Unk09 on QEO75075.1 (NRPS type1): adenylation selecting 6-chlorotryptophan [Structure-based inference; Heterologous expression]
Module Unk10 on QEO75076.1 (NRPS type1): adenylation selecting valine [Structure-based inference; Heterologous expression]
Module Unk11 on QEO75077.1 (NRPS type1): adenylation selecting phenylalanine [Structure-based inference; Heterologous expression]
Module Unk12 on QEO75077.1 (NRPS type1): adenylation selecting 3-hydroxy-4-methylproline [Structure-based inference; Heterologous expression]

References: PMID 31451725

This cluster makes omnipeptin (MIBiG BGC0002079).

Compounds
- omnipeptin: C64H82ClN13O22, 1420.5450 Da; SMILES CC1CN2C(=O)[C@H](CC3=CC=CC=C3)NC(=O)[C@@H](C(C)C)NC(=O)[C@H](CC3=C[NH]C4=C3C=CC(Cl)=C4)NC(=O)[C@H](C(C)C(N)=O)NC(=O)[C@@H](NC(=O)[C@@H](NC(=O)[C@@H](CCC(=O)O)NC(=O)[C@H](CO)NC(=O)[C@@H](NC(=O)C[C@H](N)C(=O)O)C(O)C3=CC=C(O)C=C3)C(C)O)COC(=O)[C@@H]2C1O; structure evidence: NMR; Mass spectrometry; database ids npatlas:NPA027196